octadecenoate (18:1(9Z)) (cpd30412) in ModelSEED biochemistry

Formed in:
- octadecenoate (18:1(9Z)) [outside] <=> octadecenoate (18:1(9Z)) [inside] (rxn34368)
- H2O + Oleoyl-CoA <=> CoA + H+ + octadecenoate (18:1(9Z)) (rxn34620)
- H2O + cis-octadec-9-enoyl-[acyl-carrier protein] ((9Z)-n-C18:1) <=> H+ + ACP + octadecenoate (18:1(9Z)) (rxn34725)
- H2O + 1,2-Diacyl-sn-glycerol (1-hexadecanoyl,2-(9Z)-octadecenoyl, 16:0/18:1(9Z)) <=> H+ + 1-monoacylglycerol (16:0) + octadecenoate (18:1(9Z)) (rxn34870)
- H2O + 1,2-Diacyl-sn-glycerol (1-octadecanoyl,2-(9Z)-octadecenoyl, 18:0/18:1(9Z)) <=> H+ + 1-monoacylglycerol (18:0) + octadecenoate (18:1(9Z)) (rxn34871)
- H2O + 1,2-Diacyl-sn-glycerol (1-(11Z)-octadecenoyl,2-(9Z)-octadecenoyl, 18:1(11Z)/18:1(9Z)) <=> H+ + 1-monoacylglycerol (18:1(11Z)) + octadecenoate (18:1(9Z)) (rxn34873)
- H2O + 1,2-Diacyl-sn-glycerol (1,2-di-(9Z)-octadecenoyl, 18:1(9Z)/18:1(9Z)) <=> H+ + 1-monoacylglycerol (18:1(9Z)) + octadecenoate (18:1(9Z)) (rxn34875)
- H2O + 1-monoacylglycerol (18:1(9Z)) <=> H+ + Glycerol + octadecenoate (18:1(9Z)) (rxn34967)
- H2O + Triacylglycerol (16:0/18:1(11Z)/18:1(9Z)) <=> H+ + 1,2-Diacyl-sn-glycerol (1-hexadecanoyl,2-(11Z)-octadecenoyl, 16:0/18:1(11Z)) + octadecenoate (18:1(9Z)) (rxn35096)
- H2O + Triacylglycerol (16:0/18:1(9Z)/18:1(9Z)) <=> H+ + 1,2-Diacyl-sn-glycerol (1-hexadecanoyl,2-(9Z)-octadecenoyl, 16:0/18:1(9Z)) + octadecenoate (18:1(9Z)) (rxn35102)
- H2O + Triacylglycerol (18:0/18:1(9Z)/18:1(9Z)) <=> H+ + 1,2-Diacyl-sn-glycerol (1-octadecanoyl,2-(9Z)-octadecenoyl, 18:0/18:1(9Z)) + octadecenoate (18:1(9Z)) (rxn35108)
- H2O + Triacylglycerol (18:1(11Z)/18:1(11Z)/18:1(9Z)) <=> H+ + 1,2-Diacyl-sn-glycerol (1,2-di-(11Z)-octadecenoyl, 18:1(11Z)/18:1(11Z)) + octadecenoate (18:1(9Z)) (rxn35114)
- H2O + Triacylglycerol (18:1(11Z)/18:1(9Z)/18:1(9Z)) <=> H+ + 1,2-Diacyl-sn-glycerol (1-(11Z)-octadecenoyl,2-(9Z)-octadecenoyl, 18:1(11Z)/18:1(9Z)) + octadecenoate (18:1(9Z)) (rxn35120)
- H2O + Triacylglycerol (18:1(9Z)/18:1(11Z)/18:1(9Z)) <=> H+ + 1,2-Diacyl-sn-glycerol (1-(9Z)-octadecenoyl,2-(11Z)-octadecenoyl, 18:1(9Z)/18:1(11Z)) + octadecenoate (18:1(9Z)) (rxn35126)
- H2O + Triacylglycerol (18:1(9Z)/18:1(9Z)/18:1(9Z)) <=> H+ + 1,2-Diacyl-sn-glycerol (1,2-di-(9Z)-octadecenoyl, 18:1(9Z)/18:1(9Z)) + octadecenoate (18:1(9Z)) (rxn35132)
- H2O + 1-Acyl-sn-glycero-3-phosphoethanolamine (18:1(9Z)) <=> H+ + Glycerophosphoethanolamine + octadecenoate (18:1(9Z)) (rxn35167)
- H2O + phosphatidylethanolamine (18:0/18:1(9Z)) <=> H+ + L-2-Lysophosphatidylethanolamine + octadecenoate (18:1(9Z)) (rxn35183)
- H2O + phosphatidylethanolamine (18:1(11Z)/18:1(9Z)) <=> H+ + 1-Acyl-sn-glycero-3-phosphoethanolamine (18:1(11Z)) + octadecenoate (18:1(9Z)) (rxn35187)
- H2O + phosphatidylethanolamine (18:1(9Z)/18:1(9Z)) <=> H+ + 1-Acyl-sn-glycero-3-phosphoethanolamine (18:1(9Z)) + octadecenoate (18:1(9Z)) (rxn35191)
Consumed in:
- ATP + ACP + octadecenoate (18:1(9Z)) <=> PPi + AMP + H+ + cis-octadec-9-enoyl-[acyl-carrier protein] ((9Z)-n-C18:1) (rxn34740)
- O2 + Reduced flavoprotein (cytochrome P-450) + octadecenoate (18:1(9Z)) <=> H2O + Oxidized flavoprotein (cytochrome P-450) + omega hydroxy octadecenoate (18:1(9Z)) (rxn34751)
- ATP + CoA + octadecenoate (18:1(9Z)) <=> PPi + AMP + Oleoyl-CoA (rxn34955)